MNXR138656: Nitrate reductase (Cytochrome c) periplasmic

Reaction: 2 PMF [side 1] + nitrite [side 2] + 2 Ferricytochrome c [side 2] + H2O [side 2] = 2 PMF [side 2] + 2 Ferrocytochrome C [side 2] + 2 H(+) [side 2] + nitrate [side 2]
Mass and charge balanced. Transport between compartments.
Compounds:
- PMF (MNXM01; mnx:PMF), H, charge 1, SMILES [H+]
- nitrite (MNXM107; chebi:16301), NO2, charge -1, SMILES O=N[O-]
- Ferricytochrome c (MNXM731954; biggM:ficytC), C42H52FeN8O6S2, charge 1, SMILES CNC(=O)C(N)CSC(C)C1=C2/C=C3\N=C(/C=C4[N-]C(=C\C5=N/C(=C\C(=C1C)[N-]2)C(C)=C5CCC(=O)O)\C(CCC(=O)O)=C\4C)C(C(C)SCC(N)C(=O)NC)=C3C.[Fe+3]
- H2O (WATER; mnx:WATER), H2O, charge 0, SMILES [H]O[H]
- Ferrocytochrome C (MNXM1108006; biggM:focytC), C42H52FeN8O6S2, charge 0, SMILES CNC(=O)C(N)CSC(C)C1=C2/C=C3\N=C(/C=C4[N-]C(=C\C5=N/C(=C\C(=C1C)[N-]2)C(C)=C5CCC(=O)O)\C(CCC(=O)O)=C\4C)C(C(C)SCC(N)C(=O)NC)=C3C.[Fe+2]
- H(+) (MNXM1; mnx:PROTON), H, charge 1, SMILES [H+]
- nitrate (MNXM732398; chebi:17632), NO3, charge -1, SMILES O=[N+]([O-])[O-]

The same reaction in each source database:
- BiGG NO3R3pp (Nitrate reductase (Cytochrome c) periplasmic): H2O H2O [cytosol] + Nitrite [cytosol] + 2 H+ [periplasm] + 2 Ferricytochrome c [cytosol] = 4 H+ [cytosol] + Nitrate [cytosol] + 2 Ferrocytochrome C [cytosol]
